Increase, Oxidative Stress leads to Tissue resident cell activation
Key event relationship 2833, AOP-Wiki
Upstream event: Increase, Oxidative Stress
Downstream event: Tissue resident cell activation

Taxa (evidence): human (low), mouse (low), rat (moderate)
Life stages: Adult (moderate), Not Otherwise Specified (low)
Sex: Male (moderate), Female, Unspecific (low)

Part of:
- Deposition of Energy Leading to Learning and Memory Impairment (AOP 483)

Description:
Oxidative stress encompasses an increase in the production of free radicals (e.g., superoxide, hydrogen peroxide and hydroxyl radicals) and a loss of antioxidant mechanisms (e.g., superoxide dismutase (SOD), glutathione peroxidase (GSH-Px) and catalase (CAT)). This imbalance can lead to damaging by-products that can activate tissue resident cells. Reactive oxygen and nitrogen species (RONS) are examples of free radicals that may promote oxidative injury (Simpson & Oliver, 2020). In addition, excess free radicals can promote a reduced capacity of the cells to maintain redox balance and prevent ongoing oxidative damage (Huang, Zou & Corniola, 2012; Rojo et al., 2014). Depending on the organ/tissue, different resident cell types may become activated by oxidative stress. For example, in the brain, oxidative stress will specifically activate microglial cells and astrocytes (Lee, Cha & Lee, 2021). Microglia cells are macrophages in the brain that respond to tissue injury, provide surveillance to neurons, and maintain synaptic homeostasis (Zhu et al., 2022). Astrocytes are critical regulators of neurogenesis and synaptogenesis, blood brain barrier permeability, and responsible for maintenance of cellular homeostasis (Zhu et al., 2022). Both microglial cells and astrocytes can change from resting to reactive states, termed gliosis, in response to excess RONS (Lee, Cha & Lee, 2021). In response to RONS, Toll like receptors (TLRs) located on microglia become activated to mediate the immune response (Gill et al., 2010; Mehdipour et al., 2021). These receptors then initiate a cascade of signaling pathways that contribute to the production of pro-inflammatory cytokines and free radicals, resulting in neuroinflammation (Heidari et al., 2022).
Reactive microglia cells increase in size and number, display a reduction in the length and density of their processes, and upregulate their macrophagic processes, marked by expression of proteins related to phagocytic activity such as cluster of differentiation 68 (CD68) (Hol & Pekny, 2015). Astrocytes undergoing astrogliosis exhibit cellular hypertrophy and an upregulation of glial fibrillary acidic protein (GFAP), an intermediate filament expressed exclusively in astrocytes that plays a critical role in astroglia cell activation (Hol & Pekny, 2015). Activation of both microglial cells and astrocytes can accelerate neuroinflammatory pathways that can ultimately promote further formation of ROS creating a feedforward loop (Lee, Cha & Lee, 2021; Simpson & Oliver, 2020; Zhu et al., 2022).

Evidence collection:
The strategy for collating the evidence to support the relationship is described in Kozbenko et al 2022. Briefly, a scoping review methodology was used to prioritize studies based on a population, exposure, outcome, endpoint statement.

Weight of evidence:
Overall Weight of Evidence: Moderate

Biological plausibility:
Biological Plausibility is Moderate. RONS can activate some inflammatory and anti-inflammatory pathways (TLR, TGF-β, NF-kB), and are an essential part of multiple inflammatory and anti-inflammatory pathways (TLR4, TNF-a, TGF-β, NF-kB).
RONS activates or is essential to many inflammatory pathways including TGF-β (Barcellos-Hoff and Dix 1996; Jobling, Mott et al. 2006), TNF (Blaser, Dostert et al. 2016), Toll-like receptor (TLR) (Park, Jung et al. 2004; Nakahira, Kim et al. 2006; Powers, Szaszi et al. 2006; Miller, Goodson et al. 2017; Cavaillon 2018), and NF-kB signaling (Gloire, Legrand-Poels et al. 2006; Morgan and Liu 2011). These interactions principally involve ROS, but RNS can indirectly activate TLRs and possibly NF-kB. Since inflammatory signaling and activated immune cells can also increase the production of RONS, positive feedback and feedforward loops can occur (Zhao and Robbins 2009; Ratikan, Micewicz et al. 2015; Blaser, Dostert et al. 2016).
Damage inflicted by RONS on cells activate TLRs and other receptors to promote release of cytokines (Ratikan, Micewicz et al. 2015). For example, oxidized lipids or oxidative stress-induced heat shock proteins can activate TLR4 (Miller, Goodson et al. 2017; Cavaillon 2018).
ROS is essential to TLR4 activation of downstream signals including NF-kB. Activation of TLR4 promotes the surface expression and movement of TLR4 into signal-promoting lipid rafts (Nakahira, Kim et al. 2006; Powers, Szaszi et al. 2006). This signal promotion requires NADPH-oxidase and ROS (Park, Jung et al. 2004; Nakahira, Kim et al. 2006; Powers, Szaszi et al. 2006). ROS is also required for the TLR4/TRAF6/ASK-1/p38 dependent activation of inflammatory cytokines (Matsuzawa, Saegusa et al. 2005). ROS therefore amplifies the inflammatory process.
RONS can also fail to activate or actively inhibit inflammatory pathways, and the circumstances determining response to RONS are not well known (Gloire, Legrand-Poels et al. 2006).
Responses to oxidative stress can vary depending on the organ system. In the central nervous system (CNS), biological plausibility supporting the connection between increased oxidative stress to tissue resident cell activation is moderately supported by evidence compiled from studies using animal and in vitro models. Multiple studies have shown that microglial cells and astrocytes are activated in response to RONS, meaning they change from resting to reactive states by secreting pro-inflammatory mediators and initiating antioxidant defenses mediated through TLRs (Simpson & Oliver, 2020; Heidari et al., 2022). Literature reviews describing the role of oxidative stress imbalances and glial cell activation in the context of general oxidative injury (Lee, Cha & Lee, 2021), stroke (Zhu et al., 2022) and neurodegenerative diseases (Reynolds et al., 2007; Simpson & Oliver, 2020) also suggest a relationship between increased oxidative stress and increased tissue resident cell activation in the CNS.

Empirical evidence:
Empirical Evidence is Moderate. Both RONS and inflammation increase in response to agents that increase RONS or inflammation, and antioxidants reduce inflammation. Multiple studies show dose-dependent changes in both RONS and inflammation in response to stressors including ionizing radiation and antioxidants. RONS have been measured at the same or earlier time points as inflammatory markers, but additional studies are needed to characterize the inflammatory response at the earliest time points to support causation. Uncertainties come from the positive feedback from inflammation to RONS potentially interfering with attempts to establish causality, and from the large number of inflammation-related endpoints with differing responses to stressors and experimental variation.
Oxidative activity is required for or promotes the response to multiple inflammatory stressors, including ionizing radiation, UV radiation (particularly UVB), the endotoxin LPS and other pathogens associated immune activators, and hemorrhagic shock (Park, Jung et al. 2004; Nakahira, Kim et al. 2006; Powers, Szaszi et al. 2006; Zhao and Robbins 2009; Ha, Chung et al. 2010; Hiramoto, Kobayashi et al. 2012; Straub, New et al. 2015).
Both intracellular concentrations of RONS and a wide range of inflammatory markers increase in response to RONS stressors. This paired increase was observed in vivo in rodents in tissue from multiple internal organs following exposure to whole body or abdominal ionizing radiation (Berruyer, Martin et al. 2004; Ha, Chung et al. 2010; Sinha, Das et al. 2011; Sinha, Das et al. 2012; Das, Manna et al. 2014; Ozyurt, Cevik et al. 2014; Khan, Manna et al. 2015; Zetner, Andersen et al. 2016; Haddadi, Rezaeyan et al. 2017; Ezz, Ibrahim et al. 2018) or following UV skin irradiation (Sharma, Meeran et al. 2007; Hiramoto, Kobayashi et al. 2012; Martinez, Pinho-Ribeiro et al. 2016). In vitro, the relationship has been reported in response to IR and UV in keratinocytes (Park, Ju et al. 2006; Kang, Kim et al. 2007; Martin, Sur et al. 2008; Lee, Jeon et al. 2010; Ren, Shi et al. 2016; Hung, Tang et al. 2017; Zhang, Zhu et al. 2017), immune cells (Matsuzawa, Saegusa et al. 2005; Nakahira, Kim et al. 2006; Manna, Das et al. 2015; Soltani, Ghaemi et al. 2016), as well as corneal and conjunctival epithelia, HEK cells, and vocal cord and foreskin fibroblasts (Narayanan, LaRue et al. 1999; Park, Jung et al. 2004; Saltman, Kraus et al. 2010; Black, Gordon et al. 2011; Han, Min et al. 2015). Direct application of micromolar concentrations of H2O2 in vitro also increases inflammatory markers in immune cells (Matsuzawa, Saegusa et al. 2005; Nakao, Kurokawa et al. 2008) and keratinocytes (Zhang, Zhu et al. 2017).
Interventions to reduce oxidative activity also reduce inflammation, further implicating RONS in the inflammatory process. Reduction of inflammation by these interventions has been documented in animals in response to IR (Berruyer, Martin et al. 2004; Sinha, Das et al. 2011; Sinha, Das et al. 2012; Das, Manna et al. 2014; Ozyurt, Cevik et al. 2014; Khan, Manna et al. 2015; Zetner, Andersen et al. 2016; Haddadi, Rezaeyan et al. 2017; Ezz, Ibrahim et al. 2018), UV (Sharma, Meeran et al. 2007; Lee, Jeon et al. 2010; Hiramoto, Kobayashi et al. 2012; Han, Min et al. 2015; Martinez, Pinho-Ribeiro et al. 2016; Ren, Shi et al. 2016; Hung, Tang et al. 2017) and hemorrhagic shock (Powers, Szaszi et al. 2006). In vitro, multiple studies in immune cells (Matsuzawa, Saegusa et al. 2005; Nakahira, Kim et al. 2006; Manna, Das et al. 2015; Soltani, Ghaemi et al. 2016) and keratinocytes (Park, Ju et al. 2006; Kang, Kim et al. 2007; Martin, Sur et al. 2008; Lee, Jeon et al. 2010; Ren, Shi et al. 2016; Hung, Tang et al. 2017; Zhang, Zhu et al. 2017) as well as HEK293, fibroblasts, and epithelial cells (Lee, Dimtchev et al. 1998; Narayanan, LaRue et al. 1999; Park, Jung et al. 2004; Han, Min et al. 2015) provide further evidence for reduction in various inflammatory markers with interventions to reduce RONS. Interventions include antioxidants such as propyl gallate, n-acetylcysteine, or naringin, as well as reduction in the function of NADPH oxidases (NOX/DUOX) via DPI or knockdown of gene expression. In studies using multiple doses of antioxidant, inflammation was reduced dose-dependently with the antioxidant dose (Nakahira, Kim et al. 2006; Manna, Das et al. 2015; Ren, Shi et al. 2016). Interventions reducing nitric oxide were not common, but in one study inhibiting iNOS did not reduce activation of NF- kB by IR (Lee, Dimtchev et al. 1998). The treatment to reduce RONS is administered before, or occasionally immediately after the inflammatory stressor, but studies often continue treatment or do not explicitly report changing media in vitro, so the exact time point at which RONS are required is difficult to pinpoint.
IR and RONS decrease endogenous antioxidant activity (glutathione, superoxide dismutase, and catalase), and antioxidants rescue this suppression in antioxidant activity (Sharma, Meeran et al. 2007; Das, Manna et al. 2014). Mice with more endogenous glutathione have a lower inflammatory response to IR (Berruyer, Martin et al. 2004), suggesting that IR increases inflammation in part by decreasing antioxidants.
In response to inflammatory stressors, RONS has been measured at the same (Nakao, Kurokawa et al. 2008; Ha, Chung et al. 2010; Saltman, Kraus et al. 2010; Azimzadeh, Scherthan et al. 2011; Ameziane-El-Hassani, Talbot et al. 2015; Azimzadeh, Sievert et al. 2015; Zhang, Zhu et al. 2017) or earlier time points as inflammatory markers (Nakahira, Kim et al. 2006; Black, Gordon et al. 2011). This suggests that RONS precedes the generation of inflammatory markers, consistent with a role for RONS in promoting inflammation. However, inflammatory markers are not typically measured at the earliest time points, and a more comprehensive survey of the appearance of these events at early time points would help to clarify the timeline and confirm the temporal evidence for causation.
A relatively small number of studies in a variety of cell types have examined both RONS and inflammatory markers across multiple doses. Three of these report dose-dependent increases in both RONS and inflammatory markers; one in which the key events are evaluated immediately after H2O2 application (Nakao, Kurokawa et al. 2008), and two others evaluated them 24 hours or 8-16 weeks after IR (Ha, Chung et al. 2010; Azimzadeh, Sievert et al. 2015). A fourth study reports a dose-dependent reduction in inflammation in response to treatment with antioxidants (Nakahira, Kim et al. 2006). In three other studies, some or all markers of inflammation increase at lower doses but decrease at higher doses (Saltman, Kraus et al. 2010; Black, Gordon et al. 2011; Zhang, Zhu et al. 2017). In two of these studies, RONS is also not consistently increasing with dose (Saltman, Kraus et al. 2010; Zhang, Zhu et al. 2017); however, this finding is consistent with findings from other studies about lack of dose-dependence of ROS measured at intermediate time points after IR. Similarly, 30 minutes after low dose, IR IL8 increases with dose while ROS does not (Narayanan, LaRue et al. 1999). The mixed inflammatory response at higher doses suggests that additional factors such as negative and positive feedback and crosstalk between pathways are also involved in the relationship between RONS and IR.
Dose Concordance
Evidence to support this relationship in the brain is derived from studies using gamma rays (Schnegg et al., 2012), 6-OHDA (Wang et al., 2017), or H2O2 (Daverey & Agrawal, 2016) as the stressor. Oxidative stress and tissue resident cell activation were then assessed within the brain or glial cell cultures (Davery & Agrawal, 2016; Schnegg et al., 2012; Wang, 2017; Daverey & Agrawal, 2016; Schnegg et al., 2012; Wang et al., 2017). Few studies show that oxidative stress occurs at lower or the same dose of a stressor than tissue-resident cell activation. Treatment with 4 µg/µL of the neurotoxin 6-hydroxydopamine caused decreased antioxidant levels as well as increased glial fibrillary acidic protein (GFAP) levels in rats (Wang et al., 2017). In another study, astrocyte activation showed a slight linear increase in response to 50 µM, 100 µM and 200 µM of H2O2 (Daverey & Agrawal, 2016).
Time Concordance
Few studies show that oxidative stress occurs before or at the same time as tissue-resident cell activation in a time course. BV-2 microglia irradiated with 10 Gy gamma rays showed an increase in ROS 1h post-irradiation, while an increase in NF-κB and AP-1 DNA binding was also observed 1h post-irradiation (Schnegg et al., 2012). Treatment of human glioblastoma astrocytes (A172 cell) with 50 µM of H2O2 for various times, showed a small linear increase in GFAP levels from 2h to 24h of treatment (Daverey & Agrawal, 2016).
Incidence Concordance
Schnegg et al. (2012) irradiated BV-2 microglia with gamma rays and showed increased ROS as well as increased NF-κB and AP-1 DNA binding, indicating activated glial cells, at the same dose of 10 Gy.
Essentiality
Studies examining the use of antioxidants to inhibit free radicals demonstrate the essentiality of oxidative stress and tissue resident cell activation. This has been observed in microglial cells using multiple types of inhibitors. In BV-2 microglia, activation of PPARδ (involved in anti-inflammatory responses) with the agonist L-16504, reduced formation of reactive oxygen species and microglial activation (Schnegg et al., 2012). Treatment with multiple doses of an antioxidant Kukoamine A (KuA) elicited a dose-dependent partial attenuation of radiation-induced markers of microglial cell activation in rats (Zhang et al. 2017). After administration of another antioxidant, curcumin, levels of SOD and GSH-Px were restored and GFAP levels were decreased (Daverey & Agrawal, 2016; Wang et al., 2017). Furthermore, a knockout model of mitochondrial SOD (SOD2) resulted in an increase in reactivity of microglial cells post-irradiation (Fishman et. al 2009).

Uncertainties and inconsistencies:
Although ROS can activate NF-KB (Gloire, Legrand-Poels et al. 2006), not all studies consistently show NF-kB activation after RONs stressor IR. It is possible that the link between ROS and NF-kB depends on the local environmental context, with different studies not adequately controlling all influential variables. One study offers a possible explanation based on temporal response: in macrophages, NF-kB was activated by shorter exposures to H2O2 (30 min), but the response disappeared with longer exposures (Nakao, Kurokawa et al. 2008).
While many models in vivo and in vitro showed a decreased inflammatory response to RONS stressors IR in combination with antioxidants, in endothelial cells in culture the increase in IL6 and IL8 after IR was not reduced by antioxidants. Although a synergistic increase in those cytokines occurring with combined TNF-a and IR treatment was reduced by antioxidants (Meeren, Bertho et al. 1997). Multiple mechanisms can increase inflammation, that inflammatory factors participate in positive feedback loops, and that responses to stimuli vary between cells.
Many studies do not report direct measures of RONS. As RONS are quickly scavenged, the quantitative understanding of this relationship can be inconsistent, due to varied response of antioxidant enzymes across experimental conditions and time measurements.
Limited data is available to support an understanding of this relationship at low doses (<0.1 Gy).

Known modulating factors:
Modulating factor | Details | Effects on the KER | References
Drug | KuA (antioxidant) | After 30 Gy X-ray whole-brain irradiation of rats, activated microglia increased to over 320% of control. KuA at 5 mg/kg decreased this to 240%, at 10 mg/kg decreased it to 180% and at 20 mg/kg decreased it to 170%. | Zhang et al., 2017
Drug | L-16504 (PPARδ agonist, involved in anti-inflammatory responses) | Treatment prevented the increase in ROS and reduced NF-κB and AP-1 DNA binding. | Schnegg et al., 2012
Drug | Curcumin (antioxidant) | Treatment increased SOD and GSH-Px levels and decreased the number of GFAP-positive cells. | Wang et al., 2017; Daverey & Agrawal, 2016
Age | Increased age | Increased age can cause susceptibility to ROS accumulation and tissue-resident cell activation. | Liguori et al., 2018; Hanslik, Marino & Ulland, 2021
Diet | High antioxidant diet | Increased antioxidants in diet can lead to reduced oxidative stress. | Ávila-Escalante et al., 2020
Diet | Hypocaloric diet | Caloric restriction has been shown to lead to reduced markers of oxidative stress. | Ávila-Escalante et al., 2020
Smoking | Active smokers | Active smokers show reduced GSH-Px activity compared to non-smokers (measured in patients with coronary artery disease). | Kamceva et al., 2016
Prior Disease | Neurodegenerative diseases like Alzheimer’s and Parkinson’s | These diseases can generate an environment of increased oxidative stress and promotes the activation of glial cells. | Hanslik, Marino & Ulland, 2021
Genotype | SOD knockout mice | SOD2 knockout mice experienced increased microglia activation following irradiation, indicating an impact of genotype on tissue resident cell activation. | Fishman et al., 2009

Quantitative understanding:
The table below provides some representative examples of quantitative linkages between the two key events. It was difficult to identify a general trend across all the studies due to differences in experimental design and reporting of the data. All data is statistically significant unless otherwise stated.
Dose Concordance
Reference | Experiment description | Result
Wang, 2017 | In vivo. Adult male Sprague-Dawley rats were treated with 4 µg/µL of the neurotoxin 6-hydroxydopamine. Oxidative stress was measured by SOD and GSH-Px levels through a bicinchoninic acid protein assay kit. GFAP was used as a marker of astrocytes and was detected using immunohistochemistry. | SOD decreased 0.64-fold and GSH-Px decreased 0.34-fold. GFAP increased 1.7-fold.
Daverey & Agrawal, 2016 | In vitro. Human A172 (glioblastoma astrocytes) and HA-sp (spinal cord astrocytes) cell lines were treated with H2O2. GFAP expression was detected through immunofluorescence. | After 50 µM of H2O2, both cell types showed increased GFAP expression about 1.5-fold. GFAP was also increased 1.5- to 2-fold after 100 and 200 µM of H2O2.
Time Concordance
Reference | Experiment description | Result
Schnegg et al., 2012 | In vitro. BV-2 immortalized microglia were irradiated with 10 Gy of 137Cs gamma rays at 3.56 Gy/min. Measured 1h after irradiation, intracellular ROS generation was measured by the fluorescent DCFH-DA probe, and activation of NF-κB and AP-1 was determined by immunoblotting as a measure of cell activation. | Both measured 1h after irradiation, ROS increased about 7-fold while NF-κB and AP-1 DNA binding was increased 2.5- and 2-fold, respectively.
Daverey & Agrawal, 2016 | In vitro. Human A172 (glioblastoma astrocytes) and HA-sp (spinal cord astrocytes) cell lines were treated with 50 µM of the ROS H2O2. GFAP expression was detected through immunofluorescence after various durations of H2O2 treatment. | Both cell types showed increased GFAP about 1.5-fold, measured after treatment with H2O2. H2O2 administered for 2, 6 and 12h showed slight increases at each timepoint, while after 24h of H2O2 treatment, GFAP was only increased in A172 cells.
Incidence Concordance
Reference | Experimental description | Result
Schnegg et al., 2012 | In vitro. BV-2 immortalized microglia were irradiated with 10 Gy of 137Cs gamma rays at 3.56 Gy/min. Intracellular ROS generation was measured by the fluorescent DCFH-DA probe, and activation of NF-κB and AP-1 was determined by immunoblotting as a measure of cell activation. | ROS increased about 7-fold while NF-κB and AP-1 DNA binding was increased 2.5- and 2-fold, respectively.

Feedback loops:
Since inflammatory signaling and activated immune cells can also increase the production of RONS, positive feedback and feedforward loops can occur (Zhao and Robbins 2009; Ratikan, Micewicz et al. 2015; Blaser, Dostert et al. 2016). Similarly, positive feedforward and feedback loops regarding RONS, cellular activation, and inflammation also occur in the CNS. Both RONS and microglial cell activation can accelerate neuroinflammatory pathways that can ultimately promote further formation of RONS (Lee, Cha & Lee, 2021; Simpson & Oliver, 2020; Zhu et al., 2022).

Taxonomic applicability:
Evidence for this relationship comes from in vitro human- and mouse-derived models, as well as in vivo rat models. Most of the evidence are in male adult and male models, although sex and age are not always specified.

References:
Ávila‐Escalante, M. L. et al. (2020), "The effect of diet on oxidative stress and metabolic diseases—Clinically controlled trials", Journal of Food Biochemistry, Vol. 44/5, https://doi.org/10.1111/jfbc.13191.
Daverey, A. and S. K. Agrawal. (2016), "Curcumin alleviates oxidative stress and mitochondrial dysfunction in astrocytes", Neuroscience, Vol. 333, https://doi.org/10.1016/j.neuroscience.2016.07.012.
Fishman, K. et al. (2009), "Radiation-induced reductions in neurogenesis are ameliorated in mice deficient in CuZnSOD or MnSOD", Free Radical Biology and Medicine, Vol. 47/10, https://doi.org/10.1016/j.freeradbiomed.2009.08.016.
Gill, R., A. Tsung and T. Billiar. (2010), "Linking oxidative stress to inflammation: Toll-like receptors", Free Radical Biology and Medicine, Vol. 48/9, https://doi.org/10.1016/j.freeradbiomed.2010.01.006.
Hanslik, K. L., K. M. Marino and T. K. Ulland. (2021), "Modulation of Glial Function in Health, Aging, and Neurodegenerative Disease", Frontiers in Cellular Neuroscience, Vol. 15, https://doi.org/10.3389/fncel.2021.718324.
Heidari, A., N. Yazdanpanah and N. Rezaei. (2022), "The role of Toll-like receptors and neuroinflammation in Parkinson’s disease", Journal of Neuroinflammation, Vol. 19/1, https://doi.org/10.1186/s12974-022-02496-w.
Hol, E. M. and M. Pekny. (2015), "Glial fibrillary acidic protein (GFAP) and the astrocyte intermediate filament system in diseases of the central nervous system", Current Opinion in Cell Biology, Vol. 32, https://doi.org/10.1016/j.ceb.2015.02.004.
Huang, T. T., Y. Zou and R. Corniola. (2012), "Oxidative stress and adult neurogenesis—Effects of radiation and superoxide dismutase deficiency", Seminars in Cell & Developmental Biology, Vol. 23/7, https://doi.org/10.1016/j.semcdb.2012.04.003.
Kamceva, G. et al. (2016), "Cigarette Smoking and Oxidative Stress in Patients with Coronary Artery Disease", Open Access Macedonian Journal of Medical Sciences, Vol. 4/4, https://doi.org/10.3889/oamjms.2016.117.
Lee, K. H., M. Cha and B. H. Lee. (2021), "Crosstalk between Neuron and Glial Cells in Oxidative Injury and Neuroprotection", International Journal of Molecular Sciences, Vol. 22/24, https://doi.org/10.3390/ijms222413315.
Liguori, I. et al. (2018), "Oxidative stress, aging, and diseases", Clinical Interventions in Aging, Vol.13, https://doi.org/10.2147/CIA.S158513.
Mehdipour, A. et al. (2021), "Ionizing radiation and toll like receptors: A systematic review article", Human Immunology, Vol. 82/6, https://doi.org/10.1016/j.humimm.2021.03.008.
Reynolds, A. et al. (2007), "Oxidative Stress and the Pathogenesis of Neurodegenerative Disorders", International Review of Neurobiology, Vol. 82, https://doi.org/10.1016/S0074-7742(07)82016-2.
Rojo, A. I. et al. (2014), "Redox Control of Microglial Function: Molecular Mechanisms and Functional Significance", Antioxidants & Redox Signaling, Vol. 21/12, https://doi.org/10.1089/ars.2013.5745.
Schnegg, C. I. et al. (2012), "PPARδ prevents radiation-induced proinflammatory responses in microglia via transrepression of NF-κB and inhibition of the PKCα/MEK1/2/ERK1/2/AP-1 pathway", Free Radical Biology and Medicine, Vol. 52/9, Pergamon, https://doi.org/10.1016/J.FREERADBIOMED.2012.02.032.
Simpson, D. S. A. and P. L. Oliver. (2020), "ROS Generation in Microglia: Understanding Oxidative Stress and Inflammation in Neurodegenerative Disease", Antioxidants, Vol. 9/8, https://doi.org/10.3390/antiox9080743.
Wang, Y. L. et al. (2017), "Protective Effect of Curcumin Against Oxidative Stress-Induced Injury in Rats with Parkinson’s Disease Through the Wnt/ β-Catenin Signaling Pathway", Cellular Physiology and Biochemistry, Vol. 43/6, https://doi.org/10.1159/000484302.
Zhang, Y. et al. (2017), "Kukoamine A Prevents Radiation-Induced Neuroinflammation and Preserves Hippocampal Neurogenesis in Rats by Inhibiting Activation of NF-κB and AP-1", Neurotoxicity Research, Vol. 31/2, https://doi.org/10.1007/s12640-016-9679-4.
Zhu, G. et al. (2022), "Crosstalk Between the Oxidative Stress and Glia Cells After Stroke: From Mechanism to Therapies", Frontiers in Immunology, Vol. 13, https://doi.org/10.3389/fimmu.2022.852416.